Flavonoids as anti-diabetic agents: Modes of Action
Flavonoids and Their Anti-Diabetic Effects: Cellular Mechanisms and Effects to Improve Blood Sugar Levels. Raghad Khalid AL-Ishaq, et al. Biomolecules. 2019 Sep;9(9):430. PMC6769509, F3

Flavonoids as anti-diabetic agents: Modes of Action. Aberrant signaling pathways (Glucose transporter, hepatic enzymes, beta cell apoptosis, PPARS, AMPK, Tyrosine kinase inhibitor, and NF-κB) and pathway components targeted by flavonoids (highlighted in green). Flavonoids have a wide range of anti-diabetic actions where one flavonoid could target multiple pathways. These phytochemicals can enhance or suppress (green and red lines respectively) the activity of GLUT 4 translocation, glucose uptake by the tissue, and hepatic enzymes activities; causes a decrease in apoptosis and tyrosine kinase inhibition that improves the pathogenesis of diabetes (see text for detailed modes) of action for flavonoids mentioned). For abbreviation, see abbreviation list.

Candidate Homo sapiens genes, from OCR of the figure and alias matching: AN, G6PD, VEGFA, IGH
